Dimethylallyl diphosphate biosynthesis in Xanthomonas oryzae pv. oryzae (strain KACC10331 / KXO85)

Class: Isoprenoid biosynthesis

Sub-pathway: dimethylallyl diphosphate from (2E)-4-hydroxy-3-methylbutenyl diphosphate
Step 1 of 1: 4-hydroxy-3-methylbut-2-enyl diphosphate reductase, gene ispH (XOO1628), UniProt Q5H2D9, EC 1.17.7.4
  isopentenyl diphosphate + 2 oxidized [2Fe-2S]-[ferredoxin] + H2O = (2E)-4-hydroxy-3-methylbut-2-enyl diphosphate + 2 reduced [2Fe-2S]-[ferredoxin] + 2 H(+) [RHEA:24488]
  dimethylallyl diphosphate + 2 oxidized [2Fe-2S]-[ferredoxin] + H2O = (2E)-4-hydroxy-3-methylbut-2-enyl diphosphate + 2 reduced [2Fe-2S]-[ferredoxin] + 2 H(+) [RHEA:24825]
  Cofactors: [4Fe-4S] cluster
  Function: Catalyzes the conversion of 1-hydroxy-2-methyl-2-(E)-butenyl 4-diphosphate (HMBPP) into a mixture of isopentenyl diphosphate (IPP) and dimethylallyl diphosphate (DMAPP). Acts in the terminal step of the DOXP/MEP pathway for isoprenoid precursor biosynthesis.
  Evidence for the pathway: by sequence model
